TBC1D4 (TBC1 domain family member 4)
Homo sapiens, PhosphoSitePlus regulatory sites

Protein type: GAP; GAP, Rab
UniProt: O60343

Modified sites with a known effect (6):
- S318 phosphorylation: EFRSRCSsVTGVQRR | domain PID | function: molecular association, regulation | process: endocytosis, induced; signaling pathway regulation | protein binding: 14-3-3 epsilon (induced) | note: albumin endocytosis; multiple sites (6P) mutant | PMID 20410134; 26465605
- S341 phosphorylation: QPRRRHAsAPSHVQP | domain PID | function: molecular association, regulation | protein binding: 14-3-3 beta (induced); 14-3-3 epsilon (induced) | note: multiple sites (6P) mutant | PMID 17617058; 20410134
- T568 phosphorylation: NKAKRSLtSSLENIF | function: molecular association, regulation | protein binding: 14-3-3 epsilon (induced) | note: multiple sites (6P) mutant | PMID 20410134
- S588 phosphorylation: RMRGRLGsVDSFERS | function: molecular association, regulation | process: endocytosis, induced; signaling pathway regulation | protein binding: 14-3-3 epsilon (induced) | note: regulates insulin signaling; albumin endocytosis; multiple sites (6P) mutant | PMID 20410134; 26465605; 35810470
- T642 phosphorylation: QFRRRAHtFSHPPSS | function: molecular association, regulation | process: endocytosis, induced; signaling pathway regulation | protein binding: 14-3-3 beta (induced); 14-3-3 theta (induced); 14-3-3 epsilon (induced) | note: albumin endocytosis; multiple sites (6P) mutant | PMID 16880201; 17617058; 20410134; 26465605
- S751 phosphorylation: EGRKRTSsTCSNESL | function: molecular association, regulation | protein binding: 14-3-3 epsilon (induced) | note: multiple sites (6P) mutant | PMID 20410134
